ALKBH4 (Homo sapiens): relations recorded in Comparative Toxicogenomics Database
Pathway Commons computed the links between genes from records about chemicals. Many just mean that two genes share a chemical or a treatment in the cited papers.

ALKBH4 has its state changed by ABCC1 [PMID 12018890, 23052202, 26598702]; AQP9 [PMID 15336539, 16968895, 19100828, 23563754, 25953102, 26598702]; CSF3 [PMID 22940758, 26598702]; SLC2A1 [PMID 17064664, 26598702].
ALKBH4 is affected by Arsenic Trioxide [PMID 26598702]; Copper [PMID 20971185]; N(alpha)-methyl-L-tryptophan [PMID 31054353]; bisphenol A [PMID 31601247]; copper(II) sulfate [PMID 19549813]; doxorubicin [PMID 29803840]; fulvestrant [PMID 31601247]; sunitinib [PMID 31533062]; testosterone enanthate [PMID 17440010]; urethane [PMID 28818685]; valproic acid [PMID 29154799].